Equation: 5,6beta-epoxy-5beta-cholestan-3beta-ol + H2O = 5alpha-cholestane-3beta,5,6beta-triol
Left side:
- 5,6beta-epoxy-5beta-cholestan-3beta-ol [cholesterol β-epoxide]: CHEBI:28164; formula C27H46O2, charge 0; SMILES CC(C)CCC[C@@H](C)[C@H]1CC[C@H]2[C@@H]3C[C@H]4O[C@]45C[C@@H](O)CC[C@]5(C)[C@H]3CC[C@]12C
- H2O [water]: CHEBI:15377; formula H2O, charge 0; SMILES O
Right side:
- 5alpha-cholestane-3beta,5,6beta-triol [5α-cholestane-3β,5,6β-triol]: CHEBI:28082; formula C27H48O3, charge 0; SMILES CC(C)CCC[C@@H](C)[C@H]1CC[C@H]2[C@@H]3C[C@@H](O)[C@@]4(O)C[C@@H](O)CC[C@]4(C)[C@H]3CC[C@]12C
Reaction SMILES (left to right): [H][C@@]12C[C@H]3O[C@]34C[C@@H](O)CC[C@]4(C)[C@@]1([H])CC[C@@]1(C)[C@@]2([H])CC[C@]1([H])[C@H](C)CCCC(C)C.[H]O[H]>>[H][C@@]12C[C@@H](O)[C@@]3(O)C[C@@H](O)CC[C@]3(C)[C@@]1([H])CC[C@@]1(C)[C@@]2([H])CC[C@]1([H])[C@H](C)CCCC(C)C
Status: approved, chemically balanced.
Specific form of: an epoxide + H2O = an ethanediol (RHEA:19037)

Enzymes curated in Swiss-Prot (5 proteins, 5 organisms):
- Homo sapiens (Human): EBP (Q15125; physiological direction left-to-right; experimental; PMID:20615952)
- Mycobacterium tuberculosis (strain ATCC 25618 / H37Rv): ephG (O33283; experimental; PMID:16051262)
- Cavia porcellus (Guinea pig): EBP (Q60490; physiological direction left-to-right; by similarity)
- Mus musculus (Mouse): Ebp (P70245; physiological direction left-to-right; by similarity)
- Rattus norvegicus (Rat): Ebp (Q9JJ46; physiological direction left-to-right; by similarity)

Literature: PMID:11154734, PMID:16051262, PMID:3949731, PMID:6690087, PMID:15748653, PMID:20615952, PMID:3941086, PMID:6401984

Enzyme classification: EC 3.3.2.11, cholesterol-5,6-oxide hydrolase
Gene Ontology function: GO:0033963 cholesterol-5,6-oxide hydrolase activity
Cross-references: MetaCyc RXN-8651; KEGG R04792
Rhea entry RHEA:15113.
